PASK
Organism: Homo sapiens
Modification: phosphorylation
Protein name: PAS domain-containing serine/threonine-protein kinase

Substrates and sites (the sources may list a subunit or partner of the modifying enzyme):
1. EEF1A1: Thr432 [HPRD, PhosphoSite, dbPTM, phosphoELM; PMID 17595531]
2. PASK: Thr307 [PhosphoSite, RLIMS-P; PMID 22065581]; Thr1161 [HPRD, KEA, PhosphoSite, SIGNOR, phosphoELM; PMID 11459942]; Thr1165 [HPRD, KEA, PhosphoSite, SIGNOR, phosphoELM; PMID 11459942]; Thr1168 [HPRD, PhosphoSite, phosphoELM]; Thr1172 [HPRD, PhosphoSite, phosphoELM]
3. WDR5: Ser49 [PhosphoSite, RLIMS-P, SIGNOR, Sparser; PMID 27661449]